Left side:
- gibberellin A19 [gibberellin A19(2−)]: CHEBI:58587; formula C20H24O6, charge -2; SMILES C=C1C[C@]23C[C@@]1(O)CC[C@H]2[C@]1(C=O)CCC[C@@](C)(C(=O)[O-])[C@H]1[C@@H]3C(=O)[O-]
- 2-oxoglutarate [2-oxoglutarate(2−)]: CHEBI:16810; formula C5H4O5, charge -2; SMILES O=C([O-])CCC(=O)C(=O)[O-]
- O2 [dioxygen]: CHEBI:15379; formula O2, charge 0; SMILES O=O
Right side:
- gibberellin A17 [gibberellin A17(3−)]: CHEBI:143958; formula C20H23O7, charge -3; SMILES C=C1C[C@]23C[C@@]1(O)CC[C@H]2[C@]1(C(=O)[O-])CCC[C@@](C)(C(=O)[O-])[C@H]1[C@@H]3C(=O)[O-]
- succinate [succinate(2−)]: CHEBI:30031; formula C4H4O4, charge -2; SMILES O=C([O-])CCC(=O)[O-]
- CO2 [carbon dioxide]: CHEBI:16526; formula CO2, charge 0; SMILES O=C=O
- H(+) [hydron]: CHEBI:15378; formula H, charge 1; SMILES [H+]
Reaction SMILES (left to right): [H][C@@]12CC[C@]3(O)C[C@]1(CC3=C)[C@@H](C(=O)[O-])[C@@]1([H])[C@@]2(C=O)CCC[C@@]1(C)C(=O)[O-].O=C([O-])CCC(=O)C(=O)[O-].O=O>>[H][C@@]12CC[C@]3(O)C[C@]1(CC3=C)[C@@H](C(=O)[O-])[C@@]1([H])[C@@]2(C(=O)[O-])CCC[C@@]1(C)C(=O)[O-].O=C([O-])CCC(=O)[O-].O=C=O.[H+]
Status: approved, chemically balanced.

Literature: PMID:7765793

These participants make up RHEA:60804: gibberellin A19 + 2-oxoglutarate + O2 = gibberellin A17 + succinate + CO2 + H(+)
Cross-references: MetaCyc RXN1F-101
Comment: RHEA:60804 part of RHEA:60792
